Ortholog: D-allose transport system permease protein
KEGG ortholog K10550
Symbol: alsC

[Pathways]
* ABC transporters (map02010)

[Functional classification]
* KEGG Orthology (KO) > Brite Hierarchies > Protein families: signaling and cellular processes > Transporters
* Transporters > ABC transporters, prokaryotic type > Saccharide, polyol, and lipid transporters > D-Allose transporter

[Genes in model organisms]
* Escherichia coli K-12 MG1655: alsC

[Cross-references]
* COG: COG1172
* TC: 3.A.1.2.6

[References]
* Kim C et al. The D-allose operon of Escherichia coli K-12. J Bacteriol 179:7631-7 (1997) PMID:9401019
